L-proline biosynthesis in Vibrio vulnificus (strain CMCP6)

Class: Amino-acid biosynthesis

Sub-pathway: L-glutamate 5-semialdehyde from L-glutamate
Step 1 of 2: Glutamate 5-kinase, gene proB (VV1_0326), UniProt Q8DF93, EC 2.7.2.11
  L-glutamate + ATP = L-glutamyl 5-phosphate + ADP [RHEA:14877]
  Location: Cytoplasm
  Evidence for the pathway: by sequence model
Step 2 of 2: Gamma-glutamyl phosphate reductase, gene proA (VV1_0325), UniProt Q8DF94, EC 1.2.1.41
  L-glutamate 5-semialdehyde + phosphate + NADP(+) = L-glutamyl 5-phosphate + NADPH + H(+) [RHEA:19541]
  Location: Cytoplasm
  Evidence for the pathway: by sequence model
